IMP biosynthesis via de novo pathway in Nitrosospira multiformis (strain ATCC 25196 / NCIMB 11849 / C 71)

Class: Purine metabolism

Sub-pathway: 5-amino-1-(5-phospho-D-ribosyl)imidazole from N(2)-formyl-N(1)-(5-phospho-D-ribosyl)glycinamide
Step 2 of 2: Phosphoribosylformylglycinamidine cyclo-ligase, gene purM (Nmul_A2617), UniProt Q2Y5R7, EC 6.3.3.1
  2-formamido-N(1)-(5-O-phospho-beta-D-ribosyl)acetamidine + ATP = 5-amino-1-(5-phospho-beta-D-ribosyl)imidazole + ADP + phosphate + H(+) [RHEA:23032]
  Location: Cytoplasm
  Evidence for the pathway: by sequence model
